Type: synthetic organic

Targets:
- MET proto-oncogene, receptor tyrosine kinase [MET] (inhibitor, inhibition; pIC50 9.0; human)
- MET proto-oncogene, receptor tyrosine kinase [MET] (inhibitor, inhibition; pIC50 7.9; human)

Ligand: OMO-1